BioModels BIOMD0000000230: Ihekwaba2004_NFkB_Sensitivity

Organism: Mus musculus
Publication: PMID 17052119
Annotated as: KEGG mmu04660, GO:0007249

This a model from the article:
Sensitivity analysis of parameters controlling oscillatory signalling in the NF-kappaB pathway: the roles of IKK and IkappaBalpha.
Ihekwaba AE, Broomhead DS, Grimley RL, Benson N, Kell DB Syst Biol (Stevenage) [2004 Jun;1(1):93-103 17052119 ,
Abstract:
Analysis of cellular signalling interactions is expected to create an enormous informatics challenge, perhaps even greater than that of analysing the genome. A key step in the evolution towards a more quantitative understanding of signalling is to specify explicitly the kinetics of all chemical reaction steps in a pathway. We have reconstructed a model of the nuclear factor, kappaB (NF-kappaB) signalling pathway, containing 64 parameters and 26 variables, including steps in which the activation of the NF-kappaB transcription factor is intimately associated with the phosphorylation and ubiquitination of its inhibitor kappaB by a membrane-associated kinase, and its translocation from the cytoplasm to the nucleus. We apply sensitivity analysis to the model. This identifies those parameters in this (IkappaB)/NF-kappaB signalling system (containing only induced IkappaBalpha isoform) that most affect the oscillatory concentration of nuclear NF-kappaB (in terms of both period and amplitude). The intention is to provide guidance on which proteins are likely to be most significant as drug targets or should be exploited for further, more detailed experiments. The sensitivity coefficients were found to be strongly dependent upon the magnitude of the parameter change studied, indicating the highly non-linear nature of the system. Of the 64 parameters in the model, only eight to nine exerted a major control on nuclear NF-kappaB oscillations, and each of these involved as reaction participants either the IkappaB kinase (IKK) or IkappaBalpha, directly. This means that the dominant dynamics of the pathway can be reflected, in addition to that of nuclear NF-kappaB itself, by just two of the other pathway variables. This is conveniently observed in a phase-plane plot.

Compartments: compartment (size 1) GO:0005623

Species
- NFkB: initial 0.00025081; UniProt P25799 Nfkb1
- IKKIkBa: initial 0; UniProt O88351 Ikbkb; UniProt O88522 Ikbkg; UniProt Q60680 Chuk; UniProt Q9Z1E3 Nfkbia
- IKKIkBaNFkB: initial 0; UniProt O88351 Ikbkb; UniProt O88522 Ikbkg; UniProt Q60680 Chuk; UniProt Q9Z1E3 Nfkbia; UniProt P25799 Nfkb1
- IKK: initial 0.1; UniProt O88351 Ikbkb; UniProt O88522 Ikbkg; UniProt Q60680 Chuk
- IkBa: initial 0.19028; UniProt Q9Z1E3 Nfkbia
- IKKIkBb: initial 0; UniProt O88351 Ikbkb; UniProt O88522 Ikbkg; UniProt Q60680 Chuk; UniProt Q60778 Nfkbib
- IKKIkBbNFkB: initial 0; UniProt O88351 Ikbkb; UniProt O88522 Ikbkg; UniProt Q60680 Chuk; UniProt Q60778 Nfkbib; UniProt P25799 Nfkb1
- IkBb: initial 0.021428; UniProt Q60778 Nfkbib
- IKKIkBe: initial 0; UniProt O88351 Ikbkb; UniProt O88522 Ikbkg; UniProt Q60680 Chuk; UniProt O54910 Nfkbie
- IKKIkBeNFkB: initial 0; UniProt O88351 Ikbkb; UniProt O88522 Ikbkg; UniProt Q60680 Chuk; UniProt O54910 Nfkbie; UniProt P25799 Nfkb1
- IkBe: initial 0.015307; UniProt O54910 Nfkbie
- IkBaNFkB: initial 0.082062; UniProt Q9Z1E3 Nfkbia; UniProt P25799 Nfkb1
- IkBbNFkB: initial 0.0090963; UniProt Q60778 Nfkbib; UniProt P25799 Nfkb1
- IkBeNFkB: initial 0.0064977; UniProt O54910 Nfkbie; UniProt P25799 Nfkb1
- source: initial 1; fixed
- IkBat: initial 0.0054868
- sink: initial 0; fixed
- NFkBn: initial 0.00020366; UniProt P25799 Nfkb1
- IkBan: initial 0.19326; UniProt Q9Z1E3 Nfkbia
- IkBanNFkBn: initial 0.0013739; UniProt Q9Z1E3 Nfkbia; UniProt P25799 Nfkb1
- IkBbn: initial 0.021887; UniProt Q60778 Nfkbib
- IkBbnNFkBn: initial 0.00030061; UniProt Q60778 Nfkbib; UniProt P25799 Nfkb1
- IkBbt: initial 0.00063696
- IkBen: initial 0.015635; UniProt O54910 Nfkbie
- IkBenNFkBn: initial 0.00021473; UniProt O54910 Nfkbie; UniProt P25799 Nfkb1
- IkBet: initial 0.000455

Reactions
1. v1: NFkB + IKKIkBa => IKKIkBaNFkB
   rate = k7 * IKKIkBa * NFkB
   GO:0006461
2. v2: IKKIkBaNFkB => NFkB + IKK
   rate = k9 * IKKIkBaNFkB
   GO:0043241
3. v3: IKKIkBaNFkB => NFkB + IKKIkBa
   rate = k8 * IKKIkBaNFkB
   GO:0043241
4. v4: IKK + IkBa => IKKIkBa
   rate = k34 * IKK * IkBa
   GO:0006461
5. v5: IKKIkBa => IKK
   rate = k62 * IKKIkBa
   GO:0044257
6. v6: IKKIkBa => IKK + IkBa
   rate = k35 * IKKIkBa
   GO:0043241
7. v7: IKKIkBb + NFkB => IKKIkBbNFkB
   rate = k10 * IKKIkBb * NFkB
   GO:0006461
8. v8: IKKIkBbNFkB => IKK + NFkB
   rate = k12 * IKKIkBbNFkB
   GO:0044257
9. v9: IKKIkBbNFkB => IKKIkBb + NFkB
   rate = k11 * IKKIkBbNFkB
   GO:0043241
10. v10: IkBb + IKK => IKKIkBb
   rate = k40 * IKK * IkBb
   GO:0006461
11. v11: IKKIkBb => IKK
   rate = k63 * IKKIkBb
   GO:0044257
12. v12: IKKIkBb => IKK + IkBb
   rate = k41 * IKKIkBb
   GO:0043241
13. v13: NFkB + IKKIkBe => IKKIkBeNFkB
   rate = k13 * IKKIkBe * NFkB
   GO:0006461
14. v14: IKKIkBeNFkB => NFkB + IKK
   rate = k15 * IKKIkBeNFkB
   GO:0044257
15. v15: IKKIkBeNFkB => NFkB + IKKIkBe
   rate = k14 * IKKIkBeNFkB
   GO:0043241
16. v16: IkBe + IKK => IKKIkBe
   rate = k46 * IKK * IkBe
   GO:0006461
17. v17: IKKIkBe => IKK
   rate = k64 * IKKIkBe
   GO:0044257
18. v18: IKKIkBe => IkBe + IKK
   rate = k47 * IKKIkBe
   GO:0043241
19. v19: IkBaNFkB + IKK => IKKIkBaNFkB
   rate = k52 * IKK * IkBaNFkB
   GO:0006461
20. v20: IKKIkBaNFkB => IkBaNFkB + IKK
   rate = k53 * IKKIkBaNFkB
   GO:0043241
21. v21: IkBbNFkB + IKK => IKKIkBbNFkB
   rate = k55 * IKK * IkBbNFkB
   GO:0006461
22. v22: IKKIkBbNFkB => IkBbNFkB + IKK
   rate = k56 * IKKIkBbNFkB
   GO:0043241
23. v23: IKK + IkBeNFkB => IKKIkBeNFkB
   rate = k58 * IKK * IkBeNFkB
   GO:0006461
24. v24: IKKIkBeNFkB => IKK + IkBeNFkB
   rate = k59 * IKKIkBeNFkB
   GO:0043241
25. v25: IkBa + NFkB => IkBaNFkB
   rate = k1 * IkBa * NFkB
   GO:0006461
26. v26: 2 source => IkBat + 2 sink
   modifier: NFkBn (raises the rate)
   rate = k28 * NFkBn * NFkBn
   GO:0006351
27. v27: IkBaNFkB => IkBa + NFkB
   rate = k2 * IkBaNFkB
   GO:0043241
28. v28: NFkBn + IkBan => IkBanNFkBn
   rate = k21 * IkBan * NFkBn
   GO:0006461
29. v29: IkBanNFkBn => NFkBn + IkBan
   rate = k22 * IkBanNFkBn
   GO:0043241
30. v30: IkBanNFkBn => IkBaNFkB
   rate = k54 * IkBanNFkBn
   GO:0051168
31. v31: IkBaNFkB => NFkB
   rate = k16 * IkBaNFkB
   GO:0044257
32. v32: IkBat => sink
   rate = k29 * IkBat
   GO:0044257
33. v33: IkBan => IkBa
   rate = k39 * IkBan
   GO:0051168
34. v34: IkBa => IkBan
   rate = k38 * IkBa
   GO:0000060
35. v35: source => IkBa + sink
   modifier: IkBat (raises the rate)
   rate = k36 * IkBat
   GO:0006412
36. v36: IkBb + NFkB => IkBbNFkB
   rate = k3 * IkBb * NFkB
   GO:0006461
37. v37: IkBbNFkB => IkBb + NFkB
   rate = k4 * IkBbNFkB
   GO:0043241
38. v38: IkBbn + NFkBn => IkBbnNFkBn
   rate = k23 * IkBbn * NFkBn
   GO:0006461
39. v39: IkBbnNFkBn => IkBbn + NFkBn
   rate = k24 * IkBbnNFkBn
   GO:0043241
40. v40: IkBbnNFkBn => IkBbNFkB
   rate = k57 * IkBbnNFkBn
   GO:0006611
41. v41: IkBbNFkB => NFkB
   rate = k17 * IkBbNFkB
   GO:0044257
42. v42: IkBbt => sink
   rate = k31 * IkBbt
   GO:0044257
43. v43: IkBbn => IkBb
   rate = k45 * IkBbn
   GO:0006611
44. v44: IkBb => IkBbn
   rate = k44 * IkBb
   GO:0000060
45. v45: source => IkBb + sink
   modifier: IkBbt (raises the rate)
   rate = k42 * IkBbt
46. v46: NFkB + IkBe => IkBeNFkB
   rate = k5 * IkBe * NFkB
   GO:0006461
47. v47: IkBeNFkB => NFkB + IkBe
   rate = k6 * IkBeNFkB
   GO:0043241
48. v48: NFkBn + IkBen => IkBenNFkBn
   rate = k25 * IkBen * NFkBn
   GO:0006461
49. v49: IkBenNFkBn => IkBen + NFkBn
   rate = k26 * IkBenNFkBn
   GO:0043241
50. v50: IkBenNFkBn => IkBeNFkB
   rate = k60 * IkBenNFkBn
   GO:0006611
51. v51: IkBeNFkB => NFkB
   rate = k18 * IkBeNFkB
   GO:0044257
52. v52: IkBet => sink
   rate = k33 * IkBet
   GO:0044257
53. v53: IkBen => IkBe
   rate = k51 * IkBen
   GO:0006611
54. v54: IkBe => IkBen
   rate = k50 * IkBe
   GO:0000060
55. v55: source => IkBe + sink
   modifier: IkBet (raises the rate)
   rate = k48 * IkBet
56. v56: NFkBn => NFkB
   rate = k20 * NFkBn
   GO:0006611
57. v57: NFkB => NFkBn
   rate = k19 * NFkB
   GO:0000060
58. v58: source => IkBat
   rate = k27 * source
   GO:0006351
59. v59: source => IkBbt
   rate = k30 * source
   GO:0006351
60. v60: source => IkBet
   rate = k32 * source
   GO:0006351
61. v61: IkBa => sink
   rate = k37 * IkBa
   GO:0044257
62. v62: IkBb => sink
   rate = k43 * IkBb
   GO:0044257
63. v63: IkBe => sink
   rate = k49 * IkBe
   GO:0044257
64. v64: IKK => sink
   rate = k61 * IKK
   GO:0044257

Parameters
k1 = 0.5; k2 = 0.0005; k3 = 0.5; k4 = 0.0005; k5 = 0.5; k6 = 0.0005; k7 = 0.5; k8 = 0.0005; k9 = 0.0204; k10 = 0.5; k11 = 0.0005; k12 = 0.0075
k13 = 0.5; k14 = 0.0005; k15 = 0.011; k16 = 2.25e-05; k17 = 2.25e-05; k18 = 2.25e-05; k19 = 0.09; k20 = 8e-05; k21 = 0.5; k22 = 0.0005; k23 = 0.5; k24 = 0.0005
k25 = 0.5; k26 = 0.0005; k27 = 1.54e-06; k28 = 0.0165; k29 = 0.00028; k30 = 1.78e-07; k31 = 0.00028; k32 = 1.27e-07; k33 = 0.00028; k34 = 0.0225; k35 = 0.00125; k36 = 0.00408
k37 = 0.000113; k38 = 0.0003; k39 = 0.0002; k40 = 0.006; k41 = 0.00175; k42 = 0.00408; k43 = 0.000113; k44 = 0.00015; k45 = 0.0001; k46 = 0.009; k47 = 0.00175; k48 = 0.00408
k49 = 0.000113; k50 = 0.00015; k51 = 0.0001; k52 = 0.185; k53 = 0.00125; k54 = 0.0138; k55 = 0.048; k56 = 0.00175; k57 = 0.0052; k58 = 0.07; k59 = 0.00175; k60 = 0.0052
k61 = 0.00012; k62 = 0.00407; k63 = 0.0015; k64 = 0.0022